Class: transporter

Ligands:
1. [14C]glutamine (human)
2. [3H]glutamine (non-selective; human)

Target: Sodium-coupled neutral amino acid transporter 3
Family: System N-like transporters
Genes: human SLC38A3; mouse Slc38a3; rat Slc38a3